Pathway: CTP biosynthesis via de novo pathway
Organism: Bordetella petrii (strain ATCC BAA-461 / DSM 12804 / CCUG 43448 / CIP 107267 / Se-1111R)

Class: Pyrimidine metabolism

Sub-pathway: CTP from UDP
Step 2 of 2: CTP synthase, gene pyrG (Bpet1800), UniProt A9IIP5, EC 6.3.4.2
  UTP + L-glutamine + ATP + H2O = CTP + L-glutamate + ADP + phosphate + 2 H(+) [RHEA:26426]
  L-glutamine + H2O = L-glutamate + NH4(+) [RHEA:15889]
  UTP + NH4(+) + ATP = CTP + ADP + phosphate + 2 H(+) [RHEA:16597]
  Regulation: Allosterically activated by GTP, when glutamine is the substrate; GTP has no effect on the reaction when ammonia is the substrate. The allosteric effector GTP functions by stabilizing the protein conformation that binds the tetrahedral intermediate(s) formed during glutamine hydrolysis. Inhibited by the product CTP, via allosteric rather than competitive inhibition.
  Evidence for the pathway: by sequence model
